(R)-phenyllactate (cpd24600) in ModelSEED biochemistry

formula C9H9O3, charge -1, mass 166.0; SMILES O=C([O-])[C@H](O)Cc1ccccc1; InChIKey VOXXWSYKYCBWHO-MRVPVSSYSA-M

Synonyms: (2R)-2-hydroxy-3-phenylpropanoate; (R)-3-(phenyl)lactate

MetaCyc CPD-5921

Consumed in:
- Cinnamoyl-CoA + (R)-phenyllactate <=> (E)-Cinnamate + (R)-Phenyllactyl-CoA (rxn17738, EC 2.8.3.17)
- NAD + (R)-phenyllactate <=> NADH + H+ + Phenylpyruvate (rxn47548)
- UDP-glucose + (R)-phenyllactate <=> UDP + (R)-3-(phenyl)lactate glucoside (rxn60138)